# rbd2

Organism: Schizosaccharomyces pombe
Source: Gene Ontology annotations (PomBase)

Targets (1):
- sre2 (SPBC354.05c), membrane-tethered transcription factor: target of serine-type endopeptidase activity, experiment, PMID 27655872

Regulator gene: SPCC790.03, rhomboid protease Rbd2
